Exchange in an unnamed organism
Subsystem of plata_orig_xml (BioModels MODEL2408040005), a genome-scale metabolic model of an unnamed organism. It holds 187 reactions and 45 genes.

reaction | equation | compartment | EC | gene rule | PMID
trna_ala | tRNA_Ala <-> | cytoplasm | - | (PF3D7_0411500) or (PF3D7_0620800) or (PF3D7_0702700) | -
trna_asp | tRNA_Asp <-> | cytoplasm | - | PF3D7_0714700 | -
trna_cys | tRNA_Cys <-> | cytoplasm | - | PF3D7_1370100 | -
trna_gly | tRNA_Gly <-> | cytoplasm | - | (PF3D7_1103200) or (PF3D7_1370200) | -
trna_his | tRNA_His <-> | cytoplasm | - | PF3D7_0706900 | -
trna_ile | tRNA_Ile <-> | cytoplasm | - | (PF3D7_0312700) or (PF3D7_0410200) | -
trna_leu | tRNA_Leu <-> | cytoplasm | - | (PF3D7_0510600) or (PF3D7_0527800) or (PF3D7_0620900) or (PF3D7_0714800) or (PF3D7_1103300) | -
trna_lys | tRNA_Lys <-> | cytoplasm | - | (PF3D7_0707100) or (PF3D7_0707000) | -
trna_pro | tRNA_Pro <-> | cytoplasm | - | (PF3D7_1216800) or (PF3D7_1418400) or (PF3D7_1339200) | -
trna_secys | tRNA_SeCys <-> | cytoplasm | - | PF3D7_1438200 | -
trna_ser | tRNA_Ser <-> | cytoplasm | - | (PF3D7_0410100) or (PF3D7_0621600) or (PF3D7_0714900) or (PF3D7_1337600) | -
trna_thr | tRNA_Thr <-> | cytoplasm | - | (PF3D7_0706800) or (PF3D7_0730700) or (PF3D7_1355400) | -
trna_tyr | tRNA_Tyr <-> | cytoplasm | - | PF3D7_0702800 | -
trna_val | tRNA_Val <-> | cytoplasm | - | (PF3D7_0312600) or (PF3D7_0730600) or (PF3D7_1251900) | -
trna_arg | tRNA_Arg <-> | cytoplasm | - | (PF3D7_0529600) or (PF3D7_1370000) or (PF3D7_1369800) or (PF3D7_1341000) | -
trna_met | tRNA_Met <-> | cytoplasm | - | (PF3D7_1438300) or (PF3D7_1339100) | -
trna_asn | tRNA_Asn <-> | cytoplasm | - | PF3D7_0403000 | -
trna_gln | tRNA_Gln <-> | cytoplasm | - | PF3D7_0203500 | -
trna_glu | tRNA_Glu <-> | cytoplasm | - | (PF3D7_0411600) or (PF3D7_0527700) or (PF3D7_1252000) | -
trna_phe | tRNA_Phe <-> | cytoplasm | - | PF3D7_0514400 | -
trna_trp | tRNA_Trp <-> | cytoplasm | - | PF3D7_1369900 | -
superox_ex | Superoxide_anion [extracellular] -> o2s [mitochondria] | several | - | - | -
Boundary reactions, extracellular, both ways: 4_Aminobutanoate; Acetate; Acetaldehyde; Adenine; Adenosine; 2_Oxoglutarate; L_Alanine; L_Arginine; L_Asparagine; L_Aspartate; Choline; holesterol; Citrate; CO2; L_Cysteine; Cytidine; Deoxyadenosine; diacylglycerol; Decanoate n C100; Deoxycytidine; Dodecanoate n C120; Deoxyguanosine; Deoxyinosine; Deoxyuridine; Ethanolamine; D Fructose 6 phosphate; Fe2; 6 hydroxymethyl dihydropterin; olate; 4_Aminobenzoate; Formate; D_Fructose; Fumarate; D Glucose 6 phosphate; D_Glucosamine; D Glucosamine 6 phosphate; D_Glucose; L_Glutamine; L_Glutamate; Glycine; Glycerol; Guanosine; Oxidized_glutathione; Reduced_glutathione; Guanine; H; H2O; Hydrogen_peroxide; Hexadecanoate n C160; Hexadecenoate n C161; L_Histidine; Homocysteine; Hexanoate n C60; Hypoxanthine; L_Isoleucine; phosphatidyl 1D myo inositol; myo_Inositol; Inosine; D_Lactate; L_Leucine; L_Lysine; L_Malate; Maltose; D_Mannose; L_Methionine; Nicotinate; Ammonium; Nicotinamide; Nitric_oxide; Nitrite; Nitrate; O2; Superoxide_anion; octadecanoate n C180; octadecenoate n C181; octanoate n C80; Ornithine; L_Phenylalanine; phosphatidylethanolamine; Phosphatidylcholine; Phosphate; R_Pantothenate; L_Proline; Putrescine; Pyruvate; Riboflavin; D_Sorbitol; L_Serine; Sulfate; Spermidine; Succinate; Thiamin; L_Threonine; L_Tryptophan; tetradecanoate n C140; tetradecenoate n C141; L_Tyrosine; Uracil; Urea; Uridine; L_Valine; Xanthine; Xanthosine 5 phosphate; Xanthosine; 4 Amino 5 hydroxymethyl 2 methylpyrimidine; S Adenosyl L methionine; Propionate n C30; pail; adpr; g3pc; g3pi; g3ps; dolichol; seln; 2agpe120; 2agpe140; 2agpe141; 2agpe160; 2agpe161; 2agpe180; 2agpe181; 2agpg120; 2agpg140; 2agpg141; 2agpg160; 2agpg161; 2agpg180; 2agpg181; 2ddecg3p; mi13456p; mi1345p; mi134p; mi1456p; mi145p; mi14p; mi1p_D; mi34p; mi4p_D; dimp; Asn X Ser/Thr; hcys; Methylglyoxal; progly; 3 5 Cyclic GMP; cAMP; gluside; sphmyln.
Boundary reactions, extracellular, enters the system: Hemoglobin.
Boundary reactions, cytoplasm, leaves the system: Protoporphyrin; sperm; 4 Hydroxy benzyl alcohol; hmfurn; fadh2; lipid; biomass.
Boundary reactions, extracellular, leaves the system: hemozoin; protein.
Boundary reactions, apicoplast, leaves the system: pap.
Boundary reactions, cytoplasm, both ways: ROOH; ROH; proteinSHSH.
Boundary reactions, apicoplast, both ways: ROOH; ROH; proteinSHSH.
Boundary reactions, mitochondria, both ways: proteinSHSH.